# Glycylpeptide N-tetradecanoyltransferase (UniProt Q9GL39, BMDBP01083)

Organism: Bos taurus
Type: enzyme
General function: Involved in glycylpeptide N-tetradecanoyltransferase ac
Specific function: Adds a myristoyl group to the N-terminal glycine residue of certain cellular proteins.

## Associated metabolites
Tetradecanoyl-CoA